Pathway: UMP biosynthesis via de novo pathway
Organism: Coccidioides immitis (strain RS) (Valley fever fungus)

Class: Pyrimidine metabolism

Sub-pathway: UMP from orotate
Step 1 of 2: Orotate phosphoribosyltransferase, gene URA5, UniProt Q1DNB0, EC 2.4.2.10
  orotidine 5'-phosphate + diphosphate = orotate + 5-phospho-alpha-D-ribose 1-diphosphate [RHEA:10380]
Step 2 of 2: Orotidine 5'-phosphate decarboxylase, gene URA3, UniProt Q1E9A1, EC 4.1.1.23
  orotidine 5'-phosphate + H(+) = UMP + CO2 [RHEA:11596]
